1,2-Dimethylhydrazine (part 21 of 21)
Mus musculus, Comparative Toxicogenomics Database, MeSH D019813

- Arsenic Trioxide inhibits the reaction [1,2-Dimethylhydrazine results in increased nitric oxide biosynthetic process], in Colon (PMID 30090573)
- 1,2-Dimethylhydrazine results in decreased ornithine biosynthetic process, in Colon (PMID 30090573)
- Arsenic Trioxide inhibits the reaction [1,2-Dimethylhydrazine results in decreased ornithine biosynthetic process], in Colon (PMID 30090573)
- 1,2-Dimethylhydrazine affects superoxide dismutase activity, in Colon (PMID 30090573)
- Arsenic Trioxide affects the reaction [1,2-Dimethylhydrazine affects superoxide dismutase activity], in Colon (PMID 30090573)
